# hsa-miR-424-5p

Organism: Homo sapiens
Source: DIANA-TarBase

Experimentally supported targets (529):
ULK1, RRAS2, PEDS1-UBE2V1, AMMECR1L, BRD2, IRF2BPL, ARHGEF18, PSKH1, ZMYM4, KIF1B, H3C11, NDRG2, ANAPC13, CIC, MESD, DHX36, IGFBP7, OTUD4, PREB, CACNA2D1, RIN1, LARP4, LATS1, ABR, CNOT4,
SACK1G, LPAR1, HSPA5, RSBN1, DNAJB4, ZNF106, NECTIN1, NARF, USP22, IL11, VPS25, AEBP2, STXBP1, MMP1, PURA, ZFHX3, PRR3, SLC39A14, BCAP29, PID1, XPO7, SLC44A2, ANKHD1-EIF4EBP3, N4BP1, CEMIP2,
PPT1, QKI, ZFYVE1, ALDOA, ATF7, LMBR1L, MCM8, KLF7, SLIT2, SGK1, PLIN5, NDEL1, BRD4, CCDC88C, EPB41L4B, ARCN1, CKB, RAB1B, AKT3, MNT, SLC61A1, COL25A1, DNAJC5, MAML1, FOXK1,
CRIM1, AARS1, CD274, PRKAR2A, CYB561, GABARAPL1, PHC2, ATP2B1, MDH1, COL6A1, OSBPL3, RAB7A, UBE2T, LARP4B, PHC3, CALM1, KIF21A, NAV1, PHLDA3, JKAMP, SH3RF1, SGPP2, RAB3D, SRPRA, CDCA4,
SPART, ASNS, DNAJA1, DNAJC13, RACGAP1, PTP4A1, PAICS, SEPHS2, M6PR, OGFOD1, ACKR3, SMC3, GUCD1, UBE4B, KIF5B, TMEM87B, GNB2, FBN1, FGFR1, KIFAP3, DPAGT1, GPR176, LAMP1, CYSTM1, ARL2,
ABI2, GLMP, CLDN12, PROCR, CDS2, PAQR3, C2orf68, CHST10, TRAP1, CUL2, SLC9A1, TTC3, PPM1K, FGD4, MYO19, TNRC6C, PFKM, NRARP, CDC37, TNFAIP3, UBR3, TMED7, MAP3K21, DNAJB11, VPS13A,
LAMP2, HPS3, TOGARAM2, NOL4L, SRI, SKI, GTF2H3, ACOT8, ARL1, YAP1, LUZP1, MRPL1, TRAPPC10, EPG5, SRRM2, SNRNP200, B4GALT5, TAX1BP3, ADNP, PDE4DIP, RNF114, TAOK1, SOS2, PREP, ZC3H11A,
STC1, TMEM87A, KDELR2, PDCD4, CCND1, NAPG, SLC38A9, TRIL, BDKRB2, HAS2, ASH1L, NAP1L4, ANKRD36, PPP2R1B, BAZ1B, ATXN7L3, DCAF1, CXCL5, ECHDC1, MAT2A, TYK2, FNDC3A, CPD, CALM3, DYRK1B,
TBL1XR1, XPO1, TLE4, MRPS18C, WEE1, ANKRD52, KDR, PAFAH1B1, APP, DCBLD2, RPN2, CD151, SZT2, TMED10, C1orf198, GLE1, TBCCD1, ANLN, UBR4, PPM1L, TRIP11, MTMR4, TMEM242, LRRK1, PPP1R15A,
TNFRSF1A, TIMP2, PLOD2, CHCHD6, SELENOW, PDHX, NOTCH2, PLAUR, IL6ST, RPL14, BCL2, NCOA5, INPP5B, NRBP1, APBB1, EML5, TXNIP, MAPRE1, ENTR1, HAPSTR1, QSOX1, FRK, PHF20, ADSL, RNF138,
TXLNA, UNC13A, PTGS2, KCNK6, MAVS, DRC4, AGO4, SMIM13, PTPN3, PLEKHA1, DDX46, FBRS, REV3L, CACUL1, MYOF, SMAD2, GARS1, RAB8B, KRIT1, MYT1L, SSRP1, SOBP, PARP16, HUWE1, ACSL4,
OAS3, FN1, TMEM123, SHISA5, PUF60, IKBKB, PLEKHG3, ATP6V1B2, IPO7, DUSP6, FARSA, IST1, ERN1, ADAMTS1, LOXL4, CEMIP, PALM2AKAP2, ZCCHC2, KMT2D, EMD, TLK1, SCAMP2, MCL1, NBPF1, LAMTOR4,
STAG2, MGAT1, RTN4, CNIH1, ABL1, AUP1, IL1R1, FBXO38, ZCCHC3, FHL2, RPS6KA3, SYPL1, SPCS3, LRRC41, PTBP3, DNM1, ZBED1, NSD1, SP1, TUBB2A, SREBF2, GRB2, TVP23C, SLC1A5, ARHGDIA,
EIF4G1, STARD13, NCLN, BECN1, SMARCA5, NDUFAF4, VCP, ZFAT, DAGLB, BNIP2, PLEC, ZMAT3, LSS, PLEK, FBXO30, PKM, FBXW7, MTCL2, CDC42, GDPGP1, PRKDC, LCOR, ZBTB38, SURF4, GOLT1B,
SMPD1, SOCS6, GSR, GTF2IRD1, SDF2, AKAP10, ANKRD27, SLC30A7, TPCN1, UBE3A, TNRC18, CARS1, PNISR, RNF216, ARL3, EIF1AX, SEMA4C, TNRC6B, CCNT2, ZNF181, COP1, USP42, HECTD4, PEG10, MBNL2,
CD300A, GATC, ZNF267, CD63, B4GALT1, CIRBP, GRN, ATG9A, GNB1, TPRG1, HIPK2, ETV1, CENPB, NF1, HYCC2, SMAP1, SLC6A5, NR2F6, CHUK, PRRC1, PTPRF, FAM43A, TMEM154, CELF1, ASB1,
YEATS2, ARHGAP5, ALS2CL, NCAPD2, BACH1, STRIP1, ABHD17B, ZDHHC4, CITED2, SRCAP, C11orf58, PPP6R3, PINK1, CTTNBP2, UBQLN2, GPBP1L1, CD2AP, ETS1, RRP12, PPIF, ADSS2, SIPA1L3, NDUFS8, ZDHHC12, TBL3,
NUCKS1, COMT, VEGFA, INPP5A, LRIG1, CCND2, ARL8B, SMAD7, ATP5F1A, PSD, RBM26, BTG2, SNTB2, VTCN1, DCUN1D1, LEPR, NAT16, FOCAD, BCL2L13, HEATR5A, TIMM22, STK38, TBC1D13, IL2RB, FBXO46,
DVL3, SHOC2, PSMA5, SOD2, CPEB2, RBL1, VCPIP1, ABCC10, POLR2D, NIN, SON, AP000721.4, ACTR1A, MMP14, H2AC12, ZNF780B, AP2B1, ENAH, LRPAP1, UQCRH, RRM2B, FLOT1, ASXL1, RNPS1, TNFRSF21,
H3C10, KLHDC3, MAN1A1, CAMSAP1, SLC18A2, RORA, ATP13A3, SREBF1, SMARCA4, PDIA6, MTOR, TXN2, RGS16, LRRC8B, HIBADH, SEPTIN2, FAM91A1, SUMF2, CREBRF, CNOT1, ANXA2, EGR1, H2BC8, ARFGEF3, MAP7,
CHD3, DPP8, FOSL2, NIPA2, RECK, CLASP1, DDB1, CLCN3, EDARADD, KCNN4, PI4K2B, WNT5A, TSLIG3B, STIM2, RASA1, TMEM101, ADORA2B, E2F7, YTHDF1, PRRC2C, PLAA, DSE, KAT6A, TEX261, ZNF652,
NLRP1, MYC, RASSF8, PRKRA
